Cyp2c7 (cytochrome P450, family 2, subfamily c, polypeptide 7)
Rattus norvegicus, PhosphoSitePlus regulatory sites

Protein type: EC 1.14.14.1; Oxidoreductase
UniProt: P05179

Modified sites with a known effect (1):
- K200 acetylation: EMLTFMEkVNENLKI | domain p450 | process: cell differentiation, induced; transcription, induced | note: Could be necessary for full differentiation of acinar cells | PMID 18834332
